AMP biosynthesis via salvage pathway in Phenylobacterium zucineum (strain HLK1)

Class: Purine metabolism

Sub-pathway: AMP from ADP
Step 1 of 1: Adenylate kinase, gene adk (PHZ_c1251), UniProt B4R8N8, EC 2.7.4.3
  AMP + ATP = 2 ADP [RHEA:12973]
  Location: Cytoplasm
  Function: Catalyzes the reversible transfer of the terminal phosphate group between ATP and AMP. Plays an important role in cellular energy homeostasis and in adenine nucleotide metabolism.
  Evidence for the pathway: by sequence model
